Putative model integrating eATP and NO-regulated signaling pathways for root hair growth in Arabidopsis
Extracellular ATP and nitric oxide signaling pathways regulate redox-dependent responses associated to root hair growth in etiolated Arabidopsis seedlings. María Cecilia Terrile, et al. Plant Signal Behav. 2010 Jun;5(6):698-701. PMC3001563, F2

Putative model integrating eATP and NO-regulated signaling pathways for root hair growth in Arabidopsis. eATP putative receptor, NADPH oxidase and Ca2+ channel are shown in the plasma membrane (PM). Depending on the cell type and the external stimulus, eAT P would induce Ca2+ channel activity and increase [Ca2+]cyt leading to NO accumulation and ROS production via NADPH oxidase stimulation. In addition, NO may regulate Ca2+ channels by feedback activation. NO may also promote the formation of cGMP messenger. In turn, actin cytoskeleton may act as a downstream effector of NO signal transduction pathway. In parallel, auxin through NO could modulate root hair growth.

Possible Homo sapiens genes, matched automatically to the figure's text: ACTG2, ACTB, ACTA1, ACTA2, ACTG1, ACTC1
